Fth1 (MGI:MGI:95588)
Organism: Mus musculus
Type: Gene Ontology causal activity model

Annotated activities:
- Fth1 has iron ion binding [PMID 21886823]
- Fth1 acts causally upstream of or within iron ion transport [PMID 21886823]
Other statements:
- Fth1 (located in autolysosome) [PMID 25327288]
- Fth1 (located in mitochondrion) [PMID 18614015]